A compound

Properties:
Formula: C13H12O3
Exact mass: 216.0786
Mol weight: 216.2326

The compound described above: Allenolic acid
KEGG compound C14613
Also called: 6-Hydroxy-2-naphthalenepropanoic acid

Cross-references:
CAS: 553-39-9
PubChem: 17395613
ChEBI: 34529
NIKKAJI: J11.552E
